Bicc1 (MGI:MGI:1933388)
Organism: Mus musculus
Type: Gene Ontology causal activity model

Annotated activities:
- Bicc1 has RNA binding [PMID 11231089]
- Bicc1 acts causally upstream of or within kidney development [PMID 27002738]
- Bicc1 acts causally upstream of or within determination of left/right symmetry [PMID 25807483]
- Bicc1 acts causally upstream of or within heart development [PMID 25807483]
- Bicc1 has protein binding; input Anks6 [PMID 29395339]